AMP biosynthesis via salvage pathway in Mycoplasmopsis synoviae (strain 53) (Mycoplasma synoviae)

Class: Purine metabolism

Sub-pathway: AMP from adenine
Step 1 of 1: Adenine phosphoribosyltransferase, gene apt (MS53_0687), UniProt Q4A577, EC 2.4.2.7
  AMP + diphosphate = 5-phospho-alpha-D-ribose 1-diphosphate + adenine [RHEA:16609]
  Location: Cytoplasm
  Function: Catalyzes a salvage reaction resulting in the formation of AMP, that is energically less costly than de novo synthesis.
  Evidence for the pathway: by sequence model
